Organism: Pseudomonas aeruginosa PAO1
Source: RegPrecise 3
Regulator type: RNA regulatory element
Size: 2 genes in 2 operons
Method: comparative genomics reconstruction; positions are relative to the first gene's start codon

Regulated operons:
Operon ykkC2
  Element: AAGCGGGACGACCCG... at -62 (score 42.5)
  ykkC2 (PA1882): Quaternary ammonium compound-resistance protein sugE
Operon ykkC1
  Element: AGTGAGGACGACCTC... at -80 (score 31.3)
  ykkC1 (PA3265): Quaternary ammonium compound-resistance protein sugE

Regulon: mini-ykkC regulon
Biological process: Multidrug resistance
Regulator family: RF01068
Regulog: mini-ykkC - Pseudomonadaceae
